Caption: Signalling pathways at fertilization.In frog, ascidian and echinoderms, src family kinases (SFK) activate PLCγ to produce InsP3 and trigger the calcium waves (blue pathway); in sea urchin, there is good evidence that sperm-egg fusion is required for egg activation, but in frog this is less certain. In sea urchin, calcium activates nitric oxide production which generates cADPr via cGMP (blue pathway). In mammals, sperm-egg fusion introduces PLCζ into the egg cytoplasm, so producing InsP3 (yellow pathway). Sperm egg fusion may also introduce NAADP in echinoderms; NAADP activates plasma membrane calcium channels (red pathway). In ascidian, NAADP inactivates plasma membrane channels, while cADPr triggers local calcium release to trigger cortical granule exocytosis (red pathway).
Paper: Calcium at fertilization and in early development. Michael Whitaker. Physiol Rev. ;86(1):25-88. PMC3299562, F5
Pathway figure: Calcium at fertilization and in early development
